WNK1-OSR1 complex
Homo sapiens, CORUM

WNK1 and OSR1 regulate NKCC activity (sodium, potassium, two chloride cotransporter) (PMID:16832045).

Functions: protein binding; response to osmotic stress; excretion; detection of osmotic stimulus
Disease: WNK1 is mutated in Gordon's hypertension syndrome.
Purification: coimmunoprecipitation
Reference: PMID 17190791

Subunits (2):
- OXSR1 (oxidative stress responsive kinase 1): Serine/threonine-protein kinase OSR1
- WNK1 (WNK lysine deficient protein kinase 1): Serine/threonine-protein kinase WNK1
